Thermodynamics of the reactions of serine-tRNA ligase (EC 6.1.1.11), NIST TECRDB

ATP(aq) + L-serine(aq) + tRNA-Ser(aq) = AMP(aq) + pyrophosphate(aq) + L-seryl-tRNA-Ser(aq)
  06AIR2 Method: radioactivity.
  - K' 1, T 303.15 K, pH 7.4, pMg 2.22, rating A
  - K' 0.57, T 303.15 K, pH 7.4, pMg 2.7, rating A
  - K' 2.13, T 303.15 K, pH 7.4, pMg 2.74, rating A
  - K' 1.34, T 303.15 K, pH 7.4, pMg 3, rating A
  - K' 1.62, T 303.15 K, pH 7.4, pMg 2.85, rating A
  - K' 0.54, T 303.15 K, pH 7.4, pMg 3, rating A
  - K' 0.73, T 303.15 K, pH 7.4, pMg 2.52, rating A
  - K' 1.66, T 303.15 K, pH 7.4, pMg 2.74, rating A
  - K' 1.35, T 303.15 K, pH 7.4, pMg 3, rating A
  - K' 1.69, T 303.15 K, pH 7.4, pMg 2.85, rating A
  - K' 0.91, T 303.15 K, pH 7.4, pMg 2.22, rating A
  - K' 0.6, T 303.15 K, pH 7.4, pMg 2.7, rating A
  - K' 0.7, T 303.15 K, pH 7.4, pMg 2.52, rating A
  - K' 0.52, T 303.15 K, pH 7.4, pMg 3, rating A